A KEGG ortholog group

Pathways
* Ribosome (map03010)
* Coronavirus disease - COVID-19 (map05171)

Diseases
* Diamond-Blackfan anemia (H00237)

Functional classification
* KEGG Orthology (KO) > Brite Hierarchies > Protein families: genetic information processing > Ribosome
* Ribosome > Ribosomal proteins > Eukaryotes > Large subunit
* Ribosome > Ribosomal proteins > Archaea > Large subunit
* Ribosomal proteins [br01610.html] > Ribosomal proteins in prokaryotes and eukaryotes

The ortholog described above: large subunit ribosomal protein L35Ae
KEGG ortholog K02917
Symbol: RP-L35Ae, RPL35A

Genes in model organisms
* Homo sapiens (human): RPL35A
* Mus musculus (house mouse): Gm11810, Gm10029, Gm11686, Gm14279, Gm57817, Rpl35a
* Drosophila melanogaster (fruit fly): RpL35A
* Caenorhabditis elegans (nematode): rpl-33
* Saccharomyces cerevisiae (budding yeast): RPL33B, RPL33A
* Arabidopsis thaliana (thale cress): AT1G07070, AT1G41880, AT1G74270, AT3G55750
* Rattus norvegicus (rat): Rpl35al4, Rpl35a-ps8, Rpl35al5, Rpl35al7, Rpl35al10, Rpl35a-ps6, 108349835, Rpl35al6, Rpl35al8, Rpl35al2, Rps35al1, Rpl35al11, Rpl35al9, Rpl35al3, 134479620, 134486984, Rpl35a
* Danio rerio (zebrafish): rpl35a
* Schizosaccharomyces pombe (fission yeast): rpl35A01, rpl35A02
* Oryza sativa japonica (Japanese rice): 4330946, 4339572, 9271790

Cross-references
* COG: COG2451
* GO: 0022625

References
* Farrar JE et al. Abnormalities of the large ribosomal subunit protein, Rpl35a, in Diamond-Blackfan anemia. Blood 112:1582-92 (2008) doi:10.1182/blood-2008-02-140012
